MNXR182021: quinone reductase

Reaction: 2-methoxy-6-all-trans-hexaprenyl-1,4-benzoquinone (MNXM1370739) + H(+) (MNXM1) + NADPH (MNXM738702) = 2-methoxy-6-(all-trans-hexaprenyl)benzene-1,4-diol (MNXM5473) + NADP(+) (MNXM5)
Mass and charge balanced.
EC numbers: 1.6.5.2 (NAD(P)H dehydrogenase (quinone))

The same reaction in each source database:
- ModelSEED rxn36781 (quinone reductase; DT-diaphorase; NAD(P)H dehydrogenase; NAD(P)H dehydrogenase (quinone); NAD(P)H menadione reductase; NAD(P)H-quinone dehydrogenase; NAD(P)H-quinone oxidoreductase; NAD(P)H2 dehydrogenase (quinone); NAD(P)H: (quinone-acceptor)oxidoreductase; NAD(P)H: menadione oxidoreductase; NAD(P)H:(quinone-acceptor) oxidoreductase; NAD(P)H:quinone oxidoreductase; NADH-menadione reductase; NQO1; NQOR-RXN.c.metaexp.2-HEXAPRENYL-6-METHOXY-14-BENZOQUINOL_CPD-11655_NADP_NADPH; QR1; dehydrogenase, reduced nicotinamide adenine dinucleotide (phosphate, quinone); diaphorase; flavoprotein NAD(P)H-quinone reductase; menadione oxidoreductase; menadione reductase; naphthoquinone reductase; p-benzoquinone reductase; phylloquinone reductase; reduced NAD(P)H dehydrogenase; reduced nicotinamide-adenine dinucleotide (phosphate) dehydrogenase; viologen accepting pyridine nucleotide oxidoreductase; vitamin K reductase; vitamin-K reductase): NADPH + H+ + 2-Hexaprenyl-6-methoxy-1,4-benzoquinone = NADP + 2-methoxy-6-all trans-hexaprenyl-2-methoxy-1,4-benzoquinol
- ModelSEED rxn36854 (quinone reductase; DT-diaphorase; NAD(P)H dehydrogenase; NAD(P)H dehydrogenase (quinone); NAD(P)H menadione reductase; NAD(P)H-quinone dehydrogenase; NAD(P)H-quinone oxidoreductase; NAD(P)H2 dehydrogenase (quinone); NAD(P)H: (quinone-acceptor)oxidoreductase; NAD(P)H: menadione oxidoreductase; NAD(P)H:(quinone-acceptor) oxidoreductase; NAD(P)H:quinone oxidoreductase; NADH-menadione reductase; NQO1; NQOR-RXN.d.metaexp.2-HEXAPRENYL-6-METHOXY-14-BENZOQUINOL_CPD-11655_NADP_NADPH; QR1; dehydrogenase, reduced nicotinamide adenine dinucleotide (phosphate, quinone); diaphorase; flavoprotein NAD(P)H-quinone reductase; menadione oxidoreductase; menadione reductase; naphthoquinone reductase; p-benzoquinone reductase; phylloquinone reductase; reduced NAD(P)H dehydrogenase; reduced nicotinamide-adenine dinucleotide (phosphate) dehydrogenase; viologen accepting pyridine nucleotide oxidoreductase; vitamin K reductase; vitamin-K reductase): NADPH + H+ + 2-Hexaprenyl-6-methoxy-1,4-benzoquinone = NADP + 2-methoxy-6-all trans-hexaprenyl-2-methoxy-1,4-benzoquinol
